Relations of Homo sapiens PPP2R5D in Comparative Toxicogenomics Database, through Pathway Commons
This database curates links between chemicals and genes. Its gene-to-gene pairs are inferred by rule, often only because both genes are linked to the same chemical, so the cited papers may not show a direct effect.

PPP2R5D has its expression controlled by CYP3A4 [PMID 33884520]; PPARA [PMID 19710929].
PPP2R5D has its state changed by OGA.
PPP2R5D is affected by 2,2',4,4'-Tetrabromodiphenyl ether [PMID 31675489]; 2,4,6-tribromophenol [PMID 31675489]; 2,4-dibromophenyl 2,4,6-tribromophenyl ether [PMID 31675489]; 3,3',5,5'-tetrabromobisphenol A [PMID 31675489]; 4,4'-sulfonyldiphenol [PMID 34186270]; Bisphenol B [PMID 34186270]; Copper [PMID 30911355]; FR900359 [PMID 37730182]; Selenium [PMID 19244175]; aflatoxin B1 [PMID 27153756]; all-trans-retinoic acid [PMID 33167477]; bisphenol A [PMID 31675489, 34186270]; bortezomib [PMID 20977926]; caffeine [PMID 35688186]; chelator [PMID 30911355]; copper(II) sulfate [PMID 19549813]; coumarin [PMID 35688186]; cyclosporin A [PMID 20106945]; decabromodiphenyl ether [PMID 31675489]; diazinon [PMID 22964155]; doxorubicin [PMID 29803840]; enzyme inhibitor [PMID 23301498]; hydrogen peroxide [PMID 21179406]; ivermectin [PMID 32959892]; paracetamol [PMID 22230336].
PPP2R5D is affected by pirinixic acid [PMID 19710929]; ribonucleotide; silver molecular entity [PMID 29703973]; sunitinib [PMID 31533062]; urethane [PMID 28818685].